Organism: Bos taurus
Type: enzyme
General function: Involved in chromatin binding

Associated metabolites
Zinc

Protein: GLI1 protein (gene GLI1, UniProt A6H727, BMDBP02504)